Organism: Streptomyces coelicolor (strain ATCC BAA-471 / A3(2) / M145)

Sub-pathway: pyridoxal 5'-phosphate from pyridoxamine 5'-phosphate
Step 1 of 1: Pyridoxine/pyridoxamine 5'-phosphate oxidase, gene pdxH (SCO4387), UniProt Q9K3V7, EC 1.4.3.5
  pyridoxamine 5'-phosphate + O2 + H2O = pyridoxal 5'-phosphate + H2O2 + NH4(+) [RHEA:15817]
  pyridoxine 5'-phosphate + O2 = pyridoxal 5'-phosphate + H2O2 [RHEA:15149]
  Cofactors: FMN
  Evidence for the pathway: by sequence model

Sub-pathway: pyridoxal 5'-phosphate from pyridoxine 5'-phosphate
Step 1 of 1: Pyridoxine/pyridoxamine 5'-phosphate oxidase, gene pdxH (SCO4387), UniProt Q9K3V7, EC 1.4.3.5
  pyridoxamine 5'-phosphate + O2 + H2O = pyridoxal 5'-phosphate + H2O2 + NH4(+) [RHEA:15817]
  pyridoxine 5'-phosphate + O2 = pyridoxal 5'-phosphate + H2O2 [RHEA:15149]
  Cofactors: FMN
  Function: Catalyzes the oxidation of either pyridoxine 5'-phosphate (PNP) or pyridoxamine 5'-phosphate (PMP) into pyridoxal 5'-phosphate (PLP).
  Evidence for the pathway: by sequence model

Pathway: pyridoxal 5'-phosphate salvage (cofactor metabolism) in Streptomyces coelicolor (strain ATCC BAA-471 / A3(2) / M145).
